# IGLC3
Organism: Homo sapiens
Identifier: P0DOY3
Protein name: Immunoglobulin lambda constant 3

Regulation collected from pathway and interaction resources:
1. AR (Androgen receptor) regulates transcription of IGLC3 [HTRIdb; PMID 20610535]

Intercellular roles and location: cell surface, ecm, extracellular, plasma membrane, secreted